# Crenolanib
KEGG drug group DG01361

Class
  Antineoplastic
  DG01918  Tyrosine kinase inhibitor
  DG01917  Receptor tyrosine kinase inhibitor

Members
  D10102  Crenolanib (USAN)
  D10103  Crenolanib besylate (USAN)
